Cytoplasmic ribosomal proteins
Saccharomyces cerevisiae pathway, WikiPathways WP210
Classified as: ribosome biogenesis pathway

List of proteins involved in the 60S and 40S subunits of the cytoplasmic ribosomal complex.


Also drawn, without a connecting line: L1 (RPL1B); L21-A (RPL21A); S0-A (RPS0A); S15 (RPS15); L2 (RPL2B); L21-B (RPL21B); S0-B (RPS0B); S16 (RPS16B); L3 (RPL3); L22-A (RPL22A); S1-A (RPS1A); S17-A (RPS17A); L4-A (RPL4A); L22-B (RPL22B); S1-B (RPS1B); S17-B (RPS17B); L4-B (RPL4B); L23 (RPL23A); S2 (RPS2); S18 (RPS18A); L5 (RPL5); L24-A (RPL24A); S3 (RPS3); S19-A (RPS19A); L6-A (RPL6A); L24-B (RPL24B); S4 (RPS4B); S19-B (RPS19B); L6-B (RPL6B); L25 (RPL25); S5 (RPS5); S20 (RPS20); L7-like (RLP7); L26-A (RPL26A); S6 (RPS6B); S21 (RPS21A); L7-A (RPL7A); L26-B (RPL26B); S7-A (RPS7A); S22 (RPS22A); L7-B (RPL7B); L27 (RPL27A); S7-B (RPS7B); S23 (RPS23A); L8-A (RPL8A); L28 (RPL28); S8 (RPS8A); S24 (RPS24A); L8-B (RPL8B); L29 (RPL29); S9-A (RPS9A); S25 (RPS25A); L9-A (RPL9A); L30 (RPL30); S9-B (RPS9B); S26-A (RPS26A); L9-B (RPL9B); L31 (RPL31A); S10-A (RPS10A); S26-B (RPS26B); L10 (RPL10); L32 (RPL32); S10-B (RPS10B); S27-A (RPS27A); L11 (RPL11B); L33-A (RPL33A); S11 (RPS11B); S27-B (RPS27B); L12 (RPL12A); L33-B (RPL33B); S12 (RPS12); S28 (RPS28B); L13-A (RPL13A); L34-A (RPL34A); S13 (RPS13); S29-A (RPS29A); L13-B (RPL13B); L34-B (RPL34B); S14-A (RPS14A); S29-B (RPS29B); L14-A (RPL14A); L35 (RPL35B); S14-B (RPS14B); S30 (RPS30A); L14-B (RPL14B); L36-A (RPL36A); S37 (RPS31); L15-A (RPL15A); L36-B (RPL36B); L15-B (RPL15B); L37-A (RPL37A); L16-A (RPL16A); L37-B (RPL37B); L16-B (RPL16B); L38 (RPL38); L17-A (RPL17A); L39 (RPL39); L17-B (RPL17B); L40 (RPL40A); L18 (RPL18B); L41 (RPL41B); L19 (RPL19B); L42 (RPL42B); L20 (RPL20A); L43 (RPL43B); Acidic Protein P0 (RPP0); Acidic Protein P1-alpha (RPP1A); Acidic Protein P1-beta (RPP1B); Acidic Protein P2-alpha (RPP2A); Acidic Protein P2-beta (RPP2B)

Gene products (110): RPL33A, RPL16A, RPS23A, RPS10B, RPS24A, RPL33B, RPL29, RPL24B, RPS26A, RPL15B, RPL1B, RPS17B, RPL13A, RPS1A, RPL6A, RPL31A, RPS14B, RPL9A, RPL21A, RPL32, RPL4B, RPS6B, RPL4A, RPL37B, RPL10, RPL7B, RPL42B, RPL3, RPL20A, RPP2B, RPL38, RPL6B, RPL34A, RPL28, RPS0A, RPS8A, RPS16B, RPL43B, RPL2B, RPS22A, RPL26B, RPL17A, RPS7A, RPS27A, RPL13B, RPL16B, RPS18A, RPS14A, RPS7B, RPL22B, RPS9B, RPL21B, RPP1B, RPL25, RPL9B, RPL26A, RPS3, RPL19B, RPS17A, RPL36A, RPS28B, RPS19B, RPL41B, RPL39, RPL34B, RPS20, RPS29A, RPS31, RPL17B, RLP7, RPL22A, RPL14A, RPL37A, RPL5, RPL7A, RPL18B, RPS4B, RPS15, RPS11B, RPS13, RPL27A, RPL14B, RPS26B, RPL24A, RPS9A, RPP0, RPS21A, RPL12A, RPL23A, RPS5, RPS30A, RPS1B, RPP1A, RPS25A, RPS12, RPS27B, RPL30, RPL35B, RPL8A, RPS2, RPS10A, RPS19A, RPL36B, RPP2A, RPS0B, RPL8B, RPL15A, RPS29B, RPL40A, RPL11B

Diagram labels: Large (60S) Subunit; Small (40S) Subunit
Notes on components:
- L33-A (RPL33A): Also known as L37A, YL37, or RP47
- L16-A (RPL16A): Also known as L13A or RP22
- S23 (RPS23A): Also known as S28, YS14, or RP37
- S24 (RPS24A): Also known as RP50
- L33-B (RPL33B): Also known as L37B, YL27, or RP47
- L29 (RPL29): Also known as YL43
- L24-B (RPL24B): Also known as L30B, RP29, or YL21
- L15-B (RPL15B): Also known as YL10, L13, RP15R, or YP18
- L1 (RPL1B): Also known as L10a
- S17-B (RPS17B): Also known as RP51B
- S1-A (RPS1A): Also known as RP10A
- L6-A (RPL6A): Also known as L17, YL16, or RP18
- L31 (RPL31A): Also known as YL28
- S14-B (RPS14B): Also known as RP59B
- L9-A (RPL9A): Also known as L8, YL11, or RP25
- L4-B (RPL4B): Also known as L2B or RP2
- S6 (RPS6B): Also known as S10, YS4, or RP9
- L4-A (RPL4A): Also known as L2A or RP2
- L37-B (RPL37B): Also known as L35 or YP55
- L10 (RPL10): Also known as L9
- L7-B (RPL7B): Also known as L6B or YL8B
- L42 (RPL42B): Also known as L44, YL27, YP44, or L41
- L3 (RPL3): Also known as YL1 or RP1
- L20 (RPL20A): Also known as L18A
- Acidic Protein P2-beta (RPP2B): Also knwon as L45, YL44C, YPA1, or L12EIA
- L6-B (RPL6B): Also known as L17, YL16, or RP18
- L28 (RPL28): Also known as L27A, L29, YL24, or RP62
- S0-A (RPS0A): Also known as Nucleic acid-binding protein NAB1A
- S8 (RPS8A): Also known as S14, YS9, or RP19
- S16 (RPS16B): Also known as RP61R
- L43 (RPL43B): Also known as L37A or YL35
- L2 (RPL2B): Also known as YL6, L5, or RP8
- S22 (RPS22A): Also known as S24, YS22, RP50, or YP58
- L26-B (RPL26B): Also known as YL33
- L17-A (RPL17A): Also known as YL17-A
- S7-A (RPS7A): Also known as RP30
- S27-A (RPS27A): Also known as YS20 or RP61
- L16-B (RPL16B): Also known as YL15 or RP23
- S14-A (RPS14A): Also known as RP59A
- S9-B (RPS9B): Also known as S13, YS11, RP21, or YP28
- Acidic Protein P1-beta (RPP1B): Also known as L44’ or L12EIIB
- L25 (RPL25): Also known as YL25 or RP61L
- L9-B (RPL9B): Also known as L8, YL11, or RP25
- L26-A (RPL26A): Also known as YL33
- S3 (RPS3): Also known as YS3 or RP13
- L19 (RPL19B): Also known as L23, YL14, RP33, or RP15L
- S17-A (RPS17A): Also known as RP51A
- L36-A (RPL36A): Also known as L39A or YL39
- S28 (RPS28B): Also known as S33 or YS27
- S19-B (RPS19B): Also known as S16B, YS16, or RP55
- L41 (RPL41B): Also known as YL41 or YL47
- L39 (RPL39): Also known as L46 or YL40
- S29-A (RPS29A): Also known as S36 or YS29
- S37 (RPS31): Also known as CEP76 or YS24
- L17-B (RPL17B): Also known as YL17-B
- L22-A (RPL22A): Also known as YL31 or RP4
- L37-A (RPL37A): Also known as L35 or YP55
- L5 (RPL5): Also known as L1 or YL3
- L7-A (RPL7A): Also known as L6A, YL8A, or RP11
- L18 (RPL18B): Also known as RP28
- S4 (RPS4B): Also known as S7, YS6, or RP5
- S15 (RPS15): Also known as S21, YS21, RP52, or RIG protein
- S11 (RPS11B): Also known as S18, YS12, or RP41
- S13 (RPS13): Also known as S27A or YS15
- L24-A (RPL24A): Also known as L30A, RP29, or YL21
- S9-A (RPS9A): Also known as S13, YS11, RP21, or YP28
- Acidic Protein P0 (RPP0): Also known as L10E
- S21 (RPS21A): Also known as S36 or YS25
- L12 (RPL12A): Also known as L15 or YL23
- L23 (RPL23A): Also known as L17
- S5 (RPS5): Also known as S2, YS8, or RP14
- S1-B (RPS1B): Also known as RP10B
- Acidic Protein P1-alpha (RPP1A): Also known as A1
- S25 (RPS25A): Also known as S31, YS23, or RP45
- S27-B (RPS27B): Also known as YS20 or RP61
- L30 (RPL30): Also known as YL32 or RP73
- L8-A (RPL8A): Also known as L7A-2, L4-2, YL5, or RP6
- S2 (RPS2): Also known as S4, YS5, or RP12
- S19-A (RPS19A): Also known as S16A, YS16, RP55, or YP45
- L36-B (RPL36B): Also known as L39B or YL39
- Acidic Protein P2-alpha (RPP2A): Also known as A2
- S0-B (RPS0B): Also known as Nucleic acid-binding protein NAB1B
- L8-B (RPL8B): Also known as L7A-1, L4-1, YL5, or RP6
- L15-A (RPL15A): Also known as YL10, L13, RP15R, or YP18
- S29-B (RPS29B): Also known as S36 or YS29
- L40 (RPL40A): Also known as CEP52
- L11 (RPL11B): Also known as L16, YL16, 39A, or RP39